Text mining of the figure suggests these Homo sapiens genes: APC, GSK3B, CTNNB1

Caption: WNT/β‐catenin signalling pathway. (A) In the absence of WNT ligands, β‐catenin is trapped in a destruction complex formed by Axin, APC and GSK3β and phosphorylated in specific residues encoded by exon 3 of CTNNB1. This results in rapid degradation of β‐catenin and, consequentially, the repression of target genes brought about by the interaction of TCF/LEF1 with co‐repressors [e.g. groucho (Gro)/TLE family members]. (B) Binding of WNT ligands to the Frizzled (FZD) receptors and ist co‐receptors LRP leads to the activation of dishevelled (DVL) and recruitment to the cytoplasmic membrane of both DVL and Axin. This causes the dysruption of the destruction complex, releasing β‐catenin, which cannot be efficiently phosphorylated or degraded. The stabilisation of β‐catenin results in increased cytoplasmic protein levels and eventually nuclear translocation, where its interaction with TCF/LEF1 factors mediates the expression of target genes oft he pathway. (C) Expression of a stable form of β‐catenin lacking the amino acids encoded by exon 3 of CTNNB1 (small red circle in BCAT) results in protein stabilisation as mutant β‐catenin cannot be properly phosphorylated or degraded. This causes the activation of the WNT/β‐catenin pathway in a cell‐autonomous manner in the absence of WNT ligands. (Figure courtesy of Dr C. L. Andoniadou.)
Paper: Molecular and cellular pathogenesis of adamantinomatous craniopharyngioma. Juan Pedro Martinez‐Barbera. Neuropathol Appl Neurobiol. 2015 Oct;41(6):721-732. PMC4949713, F3
Pathway figure: WNT/B‐catenin signalling pathway
